EXOC8
Type: protein
Organism: Homo sapiens
Identifier: Q8IYI6
Protein name: Exocyst complex component 8

Targets:
EXOC8 is a component of Exocyst_EXOC6 variant (complex). PMID 26240175
EXOC8 is a component of Exocyst_EXOC6B variant (complex). PMID 26240175